Type: complex
Organism: Homo sapiens

Curated causal relations that act on it:
1. PDS5B (Sister chromatid cohesion protein PDS5 homolog B) is a component of [this complex].
  Evidence (PMID 34253720; Homo sapiens): SWS1, SWSAP1, and SPIDR form a complex. Human SWS1, SWSAP1, and SPIDR interact with RAD51, a critical protein for homology-directed repair. Here the authors reveal roles for the mouse SWS1–SWSAP1–SPIDR complex in inter-homolog recombination, including during meiosis, and sister chromatid exchange in BLM helicase deficient cells.
2. SPIDR (DNA repair-scaffolding protein) is a component of [this complex].
  Evidence (PMID 34253720; Homo sapiens): SWS1, SWSAP1, and SPIDR form a complex. Human SWS1, SWSAP1, and SPIDR interact with RAD51, a critical protein for homology-directed repair. Here the authors reveal roles for the mouse SWS1–SWSAP1–SPIDR complex in inter-homolog recombination, including during meiosis, and sister chromatid exchange in BLM helicase deficient cells.
3. SWSAP1 (ATPase SWSAP1) is a component of [this complex].
  Evidence (PMID 34253720; Homo sapiens): SWS1, SWSAP1, and SPIDR form a complex. Human SWS1, SWSAP1, and SPIDR interact with RAD51, a critical protein for homology-directed repair. Here the authors reveal roles for the mouse SWS1–SWSAP1–SPIDR complex in inter-homolog recombination, including during meiosis, and sister chromatid exchange in BLM helicase deficient cells.
4. ZSWIM7 (Zinc finger SWIM domain-containing protein 7) is a component of [this complex].
  Evidence (PMID 34253720; Homo sapiens): SWS1, SWSAP1, and SPIDR form a complex. Human SWS1, SWSAP1, and SPIDR interact with RAD51, a critical protein for homology-directed repair. Here the authors reveal roles for the mouse SWS1–SWSAP1–SPIDR complex in inter-homolog recombination, including during meiosis, and sister chromatid exchange in BLM helicase deficient cells.

Regulated entity: SHU complex
Identifier: SIGNOR-C572
Members: PDS5B, ZSWIM7, SPIDR, SWSAP1